Rftn2 (MGI:MGI:1921263)
GO-CAM causal activity model. Organism: Mus musculus.

Annotated activities:
- Rftn2 acts causally upstream of or within response to exogenous dsRNA [mutant phenotype: PMID 21266579]
- Rftn2 has no recorded molecular function [no data found: GO_REF:0000015]
- Rftn2 acts causally upstream of or within dsRNA transport [mutant phenotype: PMID 21266579]